Collecting ducts
Organism: Homo sapiens
Source: UniProt tissue, tissue

Members (3):
1. CLTRN, KCNK5, RNASE7